Reaction: Delphinidin-3-(p-coumaroyl)-rutinoside-5-glucoside = Malvidin-3-(p-coumaroyl)-rutinoside-5-glucoside
Not balanced or not checked.
Compounds:
- Delphinidin-3-(p-coumaroyl)-rutinoside-5-glucoside (MNXM1364318; seedM:cpd15010), C42H46O23, charge 0, SMILES C[C@@H]1O[C@@H](OC[C@H]2O[C@@H](OC3=C(C4=CC(O)=C(O)C(O)=C4)OC4=CC(=O)C=C(O[C@@H]5O[C@H](CO)[C@@H](O)[C@H](O)[C@H]5O)C4=C3)[C@H](O)[C@@H](O)[C@@H]2O)[C@H](O)[C@H](O)[C@H]1OC(=O)/C=C/C1=CC=C(O)C=C1
- Malvidin-3-(p-coumaroyl)-rutinoside-5-glucoside (MNXM64315; chebi:80432), C44H51O23, charge 1, SMILES COC1=CC(C2=[O+]C3=CC(O)=CC(O[C@@H]4O[C@H](CO)[C@@H](O)[C@H](O)[C@H]4O)=C3C=C2O[C@@H]2O[C@H](CO[C@@H]3O[C@@H](C)[C@H](OC(=O)/C=C/C4=CC=C(O)C=C4)[C@@H](O)[C@H]3O)[C@@H](O)[C@H](O)[C@H]2O)=CC(OC)=C1O

The same reaction in each source database:
- ModelSEED: Delphinidin-3-(p-coumaroyl)-rutinoside-5-glucoside = Malvidin-3-(p-coumaroyl)-rutinoside-5-glucoside

Names: R07907
EC numbers: 2.1.1.-
Source identifiers: ModelSEED rxn07697
MetaNetX MNXR196060
